Left side:
- 16beta,17beta-estriol [16β-hydroxyestradiol]: CHEBI:87620; formula C18H24O3, charge 0; SMILES C[C@]12CC[C@@H]3c4ccc(O)cc4CC[C@H]3[C@@H]1C[C@H](O)[C@@H]2O
- UDP-alpha-D-glucuronate [UDP-α-D-glucuronate(3−)]: CHEBI:58052; formula C15H19N2O18P2, charge -3; SMILES O=C([O-])[C@H]1O[C@H](OP(=O)([O-])OP(=O)([O-])OC[C@H]2O[C@@H](n3ccc(=O)[nH]c3=O)[C@H](O)[C@@H]2O)[C@H](O)[C@@H](O)[C@@H]1O
Right side:
- 16beta,17beta-estriol 16-O-(beta-D-glucuronate) [16-epiestriol 16-O-(β-D-glucuronide)(1−)]: CHEBI:136886; formula C24H31O9, charge -1; SMILES C[C@]12CC[C@@H]3c4ccc(O)cc4CC[C@H]3[C@@H]1C[C@H](O[C@@H]1O[C@H](C(=O)[O-])[C@@H](O)[C@H](O)[C@H]1O)[C@@H]2O
- UDP [UDP(3−)]: CHEBI:58223; formula C9H11N2O12P2, charge -3; SMILES O=c1ccn([C@@H]2O[C@H](COP(=O)([O-])OP(=O)([O-])[O-])[C@@H](O)[C@H]2O)c(=O)[nH]1
- H(+) [hydron]: CHEBI:15378; formula H, charge 1; SMILES [H+]
Reaction SMILES (left to right): [H][C@@]12CCC3=CC(O)=CC=C3[C@@]1([H])CC[C@]1(C)[C@@H](O)[C@@H](O)C[C@@]21[H].O=C1C=CN([C@@H]2O[C@H](COP(=O)([O-])OP(=O)([O-])O[C@H]3O[C@H](C(=O)[O-])[C@@H](O)[C@H](O)[C@H]3O)[C@@H](O)[C@H]2O)C(=O)N1>>[H][C@@]12CCC3=CC(O)=CC=C3[C@@]1([H])CC[C@]1(C)[C@@H](O)[C@@H](O[C@@H]3O[C@H](C(=O)[O-])[C@@H](O)[C@H](O)[C@H]3O)C[C@@]21[H].O=C1C=CN([C@@H]2O[C@H](COP(=O)([O-])OP(=O)([O-])[O-])[C@@H](O)[C@H]2O)C(=O)N1.[H+]
Status: approved, chemically balanced.

Enzymes curated in Swiss-Prot (8 proteins, 3 organisms):
- Homo sapiens (Human): UGT2A1, UDP-glucuronosyltransferase 2A1 (P0DTE4; physiological direction left-to-right; experimental; PMID:23288867); UGT2B7, UDP-glucuronosyltransferase 2B7 (P16662; physiological direction left-to-right; experimental; PMID:23288867); UGT1A1, UDP-glucuronosyltransferase 1A1 (P22309; physiological direction left-to-right; experimental; PMID:23288867)
- Mus musculus (Mouse): Ugt1a1, UDP-glucuronosyltransferase 1A1 (Q63886; physiological direction left-to-right; by similarity); Ugt2a1, UDP-glucuronosyltransferase 2A1 (Q80X89; physiological direction left-to-right; by similarity)
- Rattus norvegicus (Rat): Ugt2a1, UDP-glucuronosyltransferase 2A1 (P36510; physiological direction left-to-right; by similarity); Ugt2b7, UDP-glucuronosyltransferase 2B7 (Q62789; physiological direction left-to-right; by similarity); Ugt1a1, UDP-glucuronosyltransferase 1A1 (Q64550; physiological direction left-to-right; by similarity)

Literature: PMID:23288867

These participants make up RHEA:52880: 16beta,17beta-estriol + UDP-alpha-D-glucuronate = 16beta,17beta-estriol 16-O-(beta-D-glucuronate) + UDP + H(+)
Gene Ontology function: GO:0015020 glucuronosyltransferase activity
Specific form of: alcohol glucuronate acceptor + UDP-alpha-D-glucuronate = a beta-D-glucuronoside + UDP + H(+) (RHEA:63692)
